Organism: Debaryomyces hansenii (strain ATCC 36239 / CBS 767 / BCRC 21394 / JCM 1990 / NBRC 0083 / IGC 2968) (Yeast) (Torulaspora hansenii)

Sub-pathway: isopentenyl diphosphate from (R)-mevalonate
Step 3 of 3: Diphosphomevalonate decarboxylase, gene MVD1 (DEHA2A13398g), UniProt Q6BY07, EC 4.1.1.33
  (R)-5-diphosphomevalonate + ATP => isopentenyl diphosphate + ADP + CO2 + phosphate [RHEA:23732]
  Function: Diphosphomevalonate decarboxylase; part of the second module of ergosterol biosynthesis pathway that includes the middle steps of the pathway (By similarity). The second module is carried out in the vacuole and involves the formation of farnesyl diphosphate, which is also an important intermediate in the biosynthesis of ubiquinone, dolichol, heme and prenylated proteins (By similarity). Activity by the mevalonate kinase ERG12 first converts mevalonate into 5-phosphomevalonate. 5-phosphomevalonate is then further converted to 5-diphosphomevalonate by the phosphomevalonate kinase ERG8 (By similarity). The diphosphomevalonate decarboxylase MVD1/ERG19 then produces isopentenyl diphosphate (By similarity). The isopentenyl-diphosphate delta-isomerase IDI1 then catalyzes the 1,3-allylic rearrangement of the homoallylic substrate isopentenyl (IPP) to its highly electrophilic allylic isomer, dimethylallyl diphosphate (DMAPP) (By similarity). Finally the farnesyl diphosphate synthase ERG20 catalyzes the sequential condensation of isopentenyl pyrophosphate with dimethylallyl pyrophosphate, and then with the resultant geranylpyrophosphate to the ultimate product farnesyl pyrophosphate (By similarity).
  Evidence for the pathway: by similarity

Pathway: isopentenyl diphosphate biosynthesis via mevalonate pathway (isoprenoid biosynthesis) in Debaryomyces hansenii (strain ATCC 36239 / CBS 767 / BCRC 21394 / JCM 1990 / NBRC 0083 / IGC 2968) (Yeast) (Torulaspora hansenii).
